Organism: Arabidopsis thaliana
Source: AraCyc 15.0

Reaction steps:
1. H+ + antheraxanthin + L-ascorbate => zeaxanthin + L-dehydro-ascorbate + H2O (EC 1.10.99.3)
   enzyme: violaxanthin de-epoxidase, encoded by AT2G21860.1; evidence: computational
   enzyme: antheraxanthin deepoxidase, encoded by NPQ1 (AT1G08550.1); located in chloroplast thylakoid; evidence: experimental, PMID 10588066
   follows step 2
2. zeaxanthin + 2 reduced ferredoxin [iron-sulfur] cluster + 2 H+ + oxygen => antheraxanthin + 2 oxidized ferredoxin [iron-sulfur] cluster + H2O (EC 1.14.13.90)
   enzyme: zeaxanthin epoxidase, encoded by ABA1 (AT5G67030.1); located in chloroplast thylakoid; evidence: experimental, PMID 11779861
   enzyme: zeaxanthin epoxidase, encoded by AT2G21530.1; evidence: computational
3. H+ + violaxanthin + L-ascorbate => antheraxanthin + L-dehydro-ascorbate + H2O (EC 1.10.99.3)
   enzyme: violaxanthin de-epoxidase, encoded by AT2G21860.1; evidence: computational
   enzyme: violaxanthin deepoxidase, encoded by NPQ1 (AT1G08550.1); located in chloroplast thylakoid; evidence: experimental, PMID 10588066
   follows step 4
4. antheraxanthin + 2 reduced ferredoxin [iron-sulfur] cluster + 2 H+ + oxygen => violaxanthin + 2 oxidized ferredoxin [iron-sulfur] cluster + H2O (EC 1.14.13.90)
   enzyme: antheraxanthin epoxidase, encoded by ABA1 (AT5G67030.1); located in chloroplast thylakoid; evidence: experimental, PMID 11779861
   enzyme: antheraxanthin epoxidase, encoded by AT2G21530.1; evidence: computational
   follows step 2

Genes (5): AT2G21860, NPQ1, ABA1, AT2G21530, FdC1

The pathway described above is: zeaxanthin, antheraxanthin and violaxanthin interconversion

Identifier: PWY-5945
Synonyms: xanthophyll cycle
Pathway class: C40 Carotenoid Biosynthesis; Interconversions
Linked pathways: zeaxanthin -> zeaxanthin biosynthesis; violaxanthin -> abscisic acid biosynthesis
Evidence: experimental
References: PMID 11779861

Summary:
General information: 

Carotenoids with cyclic ends are integral constituents of plants, algae and cyanobacteria photosynthetic reaction centers. Animals, including humans, cannot synthesize carotenoids, although they are an essential source of retinoids and vitamin A. These isoprenoids pigments are lipid-soluble and are involved in a variety of functions including: protection against photooxidative stress through energy-dissipation of excess light absorbed by the antenna pigments; light-harvest for photosynthesis; the prominent lutein, as well as zeaxanthin, are involved in the reduction of cataract and macular degeneration; others are exploited as coloring agents in flowers and fruits to attract pollinators (and in industry as food colorant) and agents of seed dispersal; finally they are precursors for the plant growth hormone abscisic acid and vitamin A (for a succinct review of the applications of carotenoids, see [PMID 15012246]).

Carotenoids are C40 isoprenoids which consist of eight isoprene units and can be divided in two major groups: carotene and xanthophylls. Carotenes are linear or cyclized hydrocarbons such as lycopene, α-carotene and β-carotene. Xanthophylls are oxygenated derivatives (epoxy, keto or hydroxyl groups) of carotenes; for example: lutein, zeaxanthin. The carotenoid composition varies from species to species; the concentration and composition of xanthophylls are affected by light intensity and the accumulation of specific carotenoids in fruit and flower chromoplasts is a highly, developmentally regulated process [PMID 12232210, 8485401]. Important carotenoids variations are observed during fruit ripening (for review, see [PMID 10205893]). Higher plant chloroplasts typically accumulate lutein, β-carotene, violaxanthin and neoxanthin in the thylakoid membrane-bound photosystems [PMID 1885603]. β-Carotene is generally found in the reaction center where it plays a critical photoprotective role by quenching triplet chlorophyll and singlet oxygen, and can undergo rapid degradation during photooxidation. Adjacent to the reaction centers, in the core complex proteins, β-carotene and lutein can be found [PMID 1885603, 8444169]. Finally, the surrounding antenna complexes contain xanthophylls (lutein, violaxanthin and neoxanthin) [PMID 1885603, 8444169]. In the chromoplasts of ripening fruits and flower petals, and in the chloroplasts of senescing leaves, the carotenoids are found in membranes or in oil bodies or other structures within the stroma.

This pathway: 

The epoxidation reaction of the xanthophyll cycle consists of the conversion of zeaxanthin to antheraxanthin and violaxanthin and is carried out by the zeaxanthin epoxidase. The isolated cDNA for this enzyme from tobacco was used to identify potential epoxidases of other plants. It has been demonstrated that in Arabidopsis plants defective in osmotic stress-regulated gene induction the LOS6/ABA1 gene encodes a zeaxanthin epoxidase that functions in ABA biosynthesis [PMID 11779861].
